Left side:
- hancockiamide D [hancockiamide D (1+)]: CHEBI:231787; formula C20H27N2O3, charge 1; SMILES COc1cc(C[C@H]2C[NH2+][C@@H](Cc3ccccc3)CN2)cc(OC)c1O
- (E)-cinnamate [trans-cinnamate]: CHEBI:15669; formula C9H7O2, charge -1; SMILES O=C([O-])/C=C/c1ccccc1
- ATP [ATP(4−)]: CHEBI:30616; formula C10H12N5O13P3, charge -4; SMILES Nc1ncnc2c1ncn2[C@@H]1O[C@H](COP(=O)([O-])OP(=O)([O-])OP(=O)([O-])[O-])[C@@H](O)[C@H]1O
Right side:
- hancockiamide A [hancockiamide A (1+)]: CHEBI:231788; formula C29H33N2O4, charge 1; SMILES COc1cc(C[C@H]2C[NH2+][C@@H](Cc3ccccc3)CN2C(=O)/C=C/c2ccccc2)cc(OC)c1O
- AMP [adenosine 5'-monophosphate(2−)]: CHEBI:456215; formula C10H12N5O7P, charge -2; SMILES Nc1ncnc2c1ncn2[C@@H]1O[C@H](COP(=O)([O-])[O-])[C@@H](O)[C@H]1O
- diphosphate [diphosphate(3−)]: CHEBI:33019; formula HO7P2, charge -3; SMILES O=P([O-])([O-])OP(=O)([O-])O
Reaction SMILES (left to right): COC1=CC(C[C@H]2C[NH2+][C@@H](CC3=CC=CC=C3)CN2)=CC(OC)=C1O.O=C([O-])/C=C/C1=CC=CC=C1.NC1=NC=NC2=C1N=CN2[C@@H]1O[C@H](COP(=O)([O-])OP(=O)([O-])OP(=O)([O-])[O-])[C@@H](O)[C@H]1O>>COC1=CC(C[C@H]2C[NH2+][C@@H](CC3=CC=CC=C3)CN2C(=O)/C=C/C2=CC=CC=C2)=CC(OC)=C1O.NC1=NC=NC2=C1N=CN2[C@@H]1O[C@H](COP(=O)([O-])[O-])[C@@H](O)[C@H]1O.O=P([O-])([O-])OP(=O)([O-])O
Status: approved, chemically balanced.

Enzymes curated in Swiss-Prot (1 proteins, 1 organisms):
- Aspergillus hancockii: Nonribosomal peptide synthetase hkm11 (P0DUL9; physiological direction left-to-right; experimental; PMID:33242032)

Literature: PMID:33242032

These participants make up RHEA:81083: hancockiamide D + (E)-cinnamate + ATP = hancockiamide A + AMP + diphosphate
